tanoproget
Homo sapiens, Comparative Toxicogenomics Database, MeSH C503890

Interactions in context:
- tanoproget promotes the reaction [PGR protein binds to NCOA1 protein] (PMID 15937332)
- tanoproget binds to and results in increased activity of PGR protein (PMID 15937332, 16078826)
